Class: enzyme

Members:
1. ADAM2: ADAM2 (ADAM metallopeptidase domain 2)
2. ADAM7: ADAM7 (ADAM metallopeptidase domain 7)
3. ADAM8: ADAM8 (ADAM metallopeptidase domain 8)
4. ADAM9: ADAM9 (ADAM metallopeptidase domain 9)
5. ADAM10: ADAM10 (ADAM metallopeptidase domain 10)
6. ADAM11: ADAM11 (ADAM metallopeptidase domain 11)
7. ADAM12: ADAM12 (ADAM metallopeptidase domain 12)
8. ADAM15: ADAM15 (ADAM metallopeptidase domain 15)
9. ADAM17: ADAM17 (ADAM metallopeptidase domain 17)
10. ADAM18: ADAM18 (ADAM metallopeptidase domain 18)
11. ADAM19: ADAM19 (ADAM metallopeptidase domain 19)
12. ADAM20: ADAM20 (ADAM metallopeptidase domain 20)
13. ADAM21: ADAM21 (ADAM metallopeptidase domain 21)
14. ADAM22: ADAM22 (ADAM metallopeptidase domain 22)
15. ADAM23: ADAM23 (ADAM metallopeptidase domain 23)
16. ADAM28: ADAM28 (ADAM metallopeptidase domain 28)
17. ADAM29: ADAM29 (ADAM metallopeptidase domain 29)
18. ADAM30: ADAM30 (ADAM metallopeptidase domain 30)
19. ADAM32: ADAM32 (ADAM metallopeptidase domain 32)
20. ADAM33: ADAM33 (ADAM metallopeptidase domain 33)
21. ADAMTS1: ADAMTS1 (ADAM metallopeptidase with thrombospondin type 1 motif 1)
22. ADAMTS2: ADAMTS2 (ADAM metallopeptidase with thrombospondin type 1 motif 2)
23. ADAMTS3: ADAMTS3 (ADAM metallopeptidase with thrombospondin type 1 motif 3)
24. ADAMTS4: ADAMTS4 (ADAM metallopeptidase with thrombospondin type 1 motif 4)
25. ADAMTS5: ADAMTS5 (ADAM metallopeptidase with thrombospondin type 1 motif 5)
26. ADAMTS6: ADAMTS6 (ADAM metallopeptidase with thrombospondin type 1 motif 6)
27. ADAMTS7: ADAMTS7 (ADAM metallopeptidase with thrombospondin type 1 motif 7)
28. ADAMTS8: ADAMTS8 (ADAM metallopeptidase with thrombospondin type 1 motif 8)
29. ADAMTS9: ADAMTS9 (ADAM metallopeptidase with thrombospondin type 1 motif 9)
30. ADAMTS10: ADAMTS10 (ADAM metallopeptidase with thrombospondin type 1 motif 10)
31. ADAMTS12: ADAMTS12 (ADAM metallopeptidase with thrombospondin type 1 motif 12)
32. ADAMTS13: ADAMTS13 (ADAM metallopeptidase with thrombospondin type 1 motif 13)
33. ADAMTS14: ADAMTS14 (ADAM metallopeptidase with thrombospondin type 1 motif 14)
34. ADAMTS15: ADAMTS15 (ADAM metallopeptidase with thrombospondin type 1 motif 15)
35. ADAMTS16: ADAMTS16 (ADAM metallopeptidase with thrombospondin type 1 motif 16)
36. ADAMTS17: ADAMTS17 (ADAM metallopeptidase with thrombospondin type 1 motif 17)
37. ADAMTS18: ADAMTS18 (ADAM metallopeptidase with thrombospondin type 1 motif 18)
38. ADAMTS19: ADAMTS19 (ADAM metallopeptidase with thrombospondin type 1 motif 19)
39. ADAMTS20: ADAMTS20 (ADAM metallopeptidase with thrombospondin type 1 motif 20)
40. bone morphogenetic protein 1: BMP1 (bone morphogenetic protein 1)

Target family: M12: Astacin/Adamalysin